A pathway in Mus musculus.

Interactions (the order is not curated; it follows the arrows of the diagram):
1. GP is converted to AA (catalysed by (Pla2g5, Pla2g6, Pla2g4a, Pla2g4b))
2. AA is converted to 5-HETE (catalysed by Alox5)
3. AA is converted to 11-HETE
4. AA is converted to PGG2 (catalysed by (Ptgs1 (Pgs1), Ptgs2))
5. PGG2 is converted to PGH2 (catalysed by (Ptgs1 (Pgs1), Ptgs2))
6. PGH2 is converted to PGD2 (catalysed by Ptgds)
7. PGH2 is converted to PGF2a
8. PGH2 is converted to PGE2 (catalysed by Ptges)
9. PGD2 is converted to PGJ2
10. PGD2 is converted to 15-deoxy-PGD2
11. PGJ2 is converted to 15-deoxy-PGJ2

Genes and proteins (9): Pla2g5, Pla2g6, Pla2g4a, Pla2g4b, Pgs1, Ptgs2, Ptges, Ptgds, Alox5

Metabolites: GP (CHEBI:37739), AA (LIPID MAPS LMFA01030001), PGG2 (LIPID MAPS LMFA03010009), PGH2 (LIPID MAPS LMFA03010010), PGE2 (LIPID MAPS LMFA03010003), PGF2a (LIPID MAPS LMFA03010002), PGD2 (Wikidata Q419750), PGJ2 (Wikidata Q27088353), 15-deoxy-PGJ2 (PubChem-compound 5311211), 15-deoxy-PGD2 (PubChem-compound 5283052), 5-HETE (CAS 70608-72-9), 11-HETE (Wikidata Q27140010)

This is the pathway: Eicosanoid lipid synthesis map
Mus musculus pathway, WikiPathways WP4335
Classified as: eicosanoid biosynthetic pathway; inflammatory response pathway

In biochemistry, eicosanoids are signaling molecules made by oxidation of twenty-carbon essential fatty acids, (EFAs). They exert complex control over many bodily systems, mainly in inflammation or immunity, and as messengers in the central nervous system. Source: Wikipedia.

This pathway is inspired by the Lipidmaps>Eicosanoids pathway.
For Homo sapiens, the information from this pathway has been integrated with the pre-existing pathway at WikiPathways.